MNXR203198: reaction in the MetaNetX namespace

Reaction: nitrite + S-(4,6-dinitrotoluyl)glutathione + H(+) = 2,4,6-trinitrotoluene + glutathione
Mass and charge balanced.

The same reaction in each source database:
- Rhea 80519: 2,4,6-trinitrotoluene + glutathione = S-(4,6-dinitrotoluyl)glutathione + nitrite + H(+)
